Caption: Pathways involving the neuroprotective effects of AGO (schematic).Through MT1/MT2, AGO can activate PI3K-AKT-GSK3β and MAPK-ERK1/2-RSK90-CREB cascades, which control gene transcription or protein modification. Activation of GSK3β inhibits tau phosphorylation. CREB can control BDNF transcription. By inhibiting the 5-HT2C receptor (5-HT2CR), AGO can also inhibit IP3 from releasing Ca2+ from the endoplasmic reticulum, and promote expression of BDNF which combined with TrkB and activate the MAPK-ERK1/2-RSK90-CREB signaling pathway. 5-HT2C: 5-Hydroxytryptamine 2C; AGO: agomelatine; AKT: protein kinase B; BDNF: brain-derived neurotrophic factor; CREB: cyclic adenosine monophosphate-response element binding protein; ERK: extracellular signal-related kinase; GSK3β: glycogen synthase kinase 3β; IP3: inositol 1,4,5-trisphosphate; MAPK: mitogen-activated protein kinases; MT1: melatonin receptor 1A; MT2: melatonin receptor 1B; PI3K: phosphatidylinositol-3-kinase; RSK90: 90 kDa ribosomal s6 kinase; TrkB: tropomyosin-related kinase B.
Paper: Agomelatine: a potential novel approach for the treatment of memory disorder in neurodegenerative disease. Qiang Su, et al. Neural Regen Res. 2023 Apr;18(4):727-733. PMC9700086, F1
Pathway figure: Agomelatine: a potential novel approach for the treatment of memory disorder in neurodegenerative disease
